Candidate Homo sapiens genes, from OCR of the figure and alias matching: KRAS, EGFR, MTOR, GRB2
Candidate Mus musculus genes, from OCR of the figure and alias matching: Kras, Egfr, Mtor, Grb2

Caption: KRAS signaling pathway and relevant inhibitors of each node. After the activation of receptor tyrosine kinase, GRB2 combines with the guanine nucleotide exchange factor SOS and then interacts with KRAS protein that is attached to the cell membrane, thereby promoting KRAS activation. Intrinsic KRAS GTP-GDP cycling is regulated by GEFs and GAPs. Once KRAS is mutated, this cycle is disrupted, allowing mutant KRAS protein to accumulate in an active state and thereby persistently activating downstream MAPK and PI3K signaling cascade, resulting in cell proliferation and survival. Various KRAS inhibitors listed in the box were developed to target each node of the KRAS signaling pathway and then evaluated in preclinical or clinical studies. Created with BioRender.com
Paper: Role of oncogenic KRAS in the prognosis, diagnosis and treatment of colorectal cancer. Gongmin Zhu, et al. Mol Cancer. 2021;20:143. PMC8571891, F1
Pathway figure: Oncogenic KRAS in the prognosis, diagnosis and treatment of colorectal cancer
